ceramide phosphoethanolamine biosynthesis (MetaCyc pathway; reactions matched in BKMS-react)

1. N-acylsphingosine + CDP-ethanolamine = sphingoethanolamine + CMP + H+
   enzyme:  (EC 2.7.8.v)
   note: natural substrates, generic
   ids: MetaCyc RXN-15020
Gene names in square brackets are Swiss-Prot proteins with that EC number.